MNXR203476: reaction in the MetaNetX namespace

Reaction: tRNA(Gly) + N-acetylglycine = N-acetylglycyl-tRNA(Gly) + H2O
Not balanced or not checked.
Compounds:
- tRNA(Gly) (MNXM1091274; rheaG:9664)
- N-acetylglycine (MNXM587422; chebi:61887), C4H6NO3, charge -1, SMILES CC(=O)NCC(=O)[O-]
- N-acetylglycyl-tRNA(Gly) (MNXM1563480; rheaG:19766)
- H2O (WATER; mnx:WATER), H2O, charge 0, SMILES [H]O[H]

The same reaction in each source database:
- Rhea 81979: N-acetylglycyl-tRNA(Gly) + H2O = N-acetylglycine + tRNA(Gly) + H(+)
